CSF2RA (colony stimulating factor 2 receptor, alpha, low-affinity (granulocyte-macrophage))
Signalling relations curated in SPIKE. Organism: Homo sapiens.

- Member of: CSF2R (complex)
- Upstream: CEBPA activates (+) CSF2RA by transcription regulation [Rosmarin 2005, PMID 15676205]
- Upstream: RUNX1 activates (+) CSF2RA by transcription regulation [Rosmarin 2005, PMID 15676205]
- Upstream: SPI1 regulates (effect not stated) CSF2RA by transcription regulation [Hohaus 1995, PMID 7565736]
- Interacts with: PIK3R1 [PMID 17474147]